superpathway of thiamine diphosphate biosynthesis II

Organisms with evidence: Bacillus subtilis subsp. subtilis str. 168, Escherichia coli str. K-12 substr. MG1655, Homo sapiens, Thermus thermophilus, Croton stellatopilosus, Arabidopsis thaliana, Caulobacter vibrioides, Saccharomyces cerevisiae
Source: MetaCyc
The source copy stores no step order; order and directions below are inferred from shared metabolites.

Identifier: PWY-6895
Synonyms: superpathway of thiamine diphosphate biosynthesis (Bacillus); superpathway of vitamin B1 biosynthesis (Bacillus)
Pathway class: Thiamine Biosynthesis
Sub-pathways: thiazole component of thiamine diphosphate biosynthesis II; thiamine diphosphate biosynthesis II (Bacillus); 4-amino-2-methyl-5-diphosphomethylpyrimidine biosynthesis I
Linked pathways: 5-amino-1-(5-phospho-β-D-ribosyl)imidazole -> 5-Aminoimidazole Ribonucleotide Biosynthesis
Expected taxonomic range: Bacteria
Key reactions: thiazole tautomerase; thiazole tautomerase

Steps:
1. a ThiS sulfur-carrier protein + ATP + H+ => a carboxy-adenylated-[ThiS sulfur-carrier protein] + diphosphate (EC 2.7.7.73; RXN-9789)
   enzyme: [sulfur-carrier protein ThiS] adenylyltransferase [Bacillus subtilis], encoded by thiF (BSU11700)
   enzyme: ThiS adenylyltransferase [Escherichia coli], encoded by thiF (b3992); cofactors: Mg2+; located in cytosol
   follows step 6
2. L-cysteine + an [L-cysteine desulfurase]-L-cysteine => L-alanine + an [L-cysteine desulfurase]-S-sulfanyl-L-cysteine (EC 2.8.1.7; RXN0-308)
   enzyme: cysteine desulfurase [Homo sapiens], encoded by NFS1 (HUSSY-08)
   enzyme: cysteine desulfurase [Thermus thermophilus], encoded by iscS (Q72LH2); cofactors: pyridoxal 5'-phosphate
   enzyme: L-cysteine:[protein cysteine] sulfurtransferase [Escherichia coli], encoded by iscS (b2530); cofactors: pyridoxal 5'-phosphate; located in cytosol
   enzyme: cysteine desulfurase [Bacillus subtilis], encoded by iscS (BSU29590)
   follows step 3
3. an [L-cysteine desulfurase]-S-sulfanyl-L-cysteine + a carboxy-adenylated-[ThiS sulfur-carrier protein] + a reduced unknown electron carrier => a thiocarboxylated-[ThiS sulfur-carrier protein] + an [L-cysteine desulfurase]-L-cysteine + AMP + an oxidized unknown electron carrier + 2 H+ (RXN-12621)
   enzyme: cysteine desulfurase [Bacillus subtilis], encoded by iscS (BSU29590)
   follows step 1
4. glycine + oxygen => 2-iminoacetate + hydrogen peroxide + H+ (RXN-12614)
   enzyme: glycine oxidase [Bacillus subtilis], encoded by thiO (BSU11670); cofactors: FAD; located in cytosol
5. H+ + pyruvate + D-glyceraldehyde 3-phosphate => 1-deoxy-D-xylulose 5-phosphate + CO2 (EC 2.2.1.7; DXS-RXN)
   enzyme: 1-deoxy-D-xylulose-5-phosphate synthase [Croton stellatopilosus], encoded by dxs (A7BKB8)
   enzyme: 1-deoxyxylulose-5-phosphate synthase [Bacillus subtilis], encoded by dxs (BSU24270)
   enzyme: 1-deoxy-D-xylulose-5-phosphate synthase [Escherichia coli], encoded by dxs (b0420); cofactors: thiamine diphosphate; inhibited by fluoropyruvate (competitive), methyl-acetylphosphonate (competitive); located in cytosol
   enzyme: 1-deoxy-D-xylulose 5-phosphate synthase [Arabidopsis thaliana], encoded by CLA1 (At4g15560)
6. 1-deoxy-D-xylulose 5-phosphate + 2-iminoacetate + a thiocarboxylated-[ThiS sulfur-carrier protein] => 2-[(2R,5Z)-2-carboxy-4-methylthiazol-5(2H)-ylidene]ethyl phosphate + 2 H2O + a ThiS sulfur-carrier protein (EC 2.8.1.10; THIAZOLSYN2-RXN)
   enzyme: 1-deoxy-D-xylulose 5-phosphate:thiol sulfurtransferase [Escherichia coli], encoded by thiG (b3991); located in cytosol
   enzyme: thiazole synthase [Bacillus subtilis], encoded by thiG (BSU11690); located in cytosol
   follows step 4, 3
7. 2-[(2R,5Z)-2-carboxy-4-methylthiazol-5(2H)-ylidene]ethyl phosphate => 2-(2-carboxy-4-methylthiazol-5-yl)ethyl phosphate (EC 5.3.99.10; RXN-12609)
   enzyme: thiazole tautomerase [Bacillus subtilis], encoded by tenI (BSU11660)
8. S-adenosyl-L-methionine + 5-amino-1-(5-phospho-β-D-ribosyl)imidazole => 4-amino-2-methyl-5-(phosphooxymethyl)pyrimidine + 5'-deoxyadenosine + L-methionine + formate + carbon monoxide + 3 H+ (EC 4.1.99.17; PYRIMSYN1-RXN)
   enzyme: phosphomethylpyrimidine synthase [Bacillus subtilis], encoded by thiC (BSU08790); inhibited by thiamine, 4-amino-2-methyl-5-(phosphooxymethyl)pyrimidine
   enzyme: phosphomethylpyrimidine synthase [Caulobacter vibrioides], encoded by thiC (CC_2029); cofactors: a [4Fe-4S] iron-sulfur cluster
   enzyme: phosphomethylpyrimidine synthase [Arabidopsis thaliana], encoded by THIC (At2g29630); located in chloroplast, chloroplast stroma
   enzyme: phosphomethylpyrimidine synthase [Escherichia coli], encoded by thiC (b3994); cofactors: S-adenosyl-L-methionine, NAD(P)H, NADPH, NADH; located in cytosol
9. 4-amino-2-methyl-5-(phosphooxymethyl)pyrimidine + ATP => 4-amino-2-methyl-5-(diphosphooxymethyl)pyrimidine + ADP (EC 2.7.4.7; PYRIMSYN3-RXN)
   enzyme: HMP-P kinase [Saccharomyces cerevisiae], encoded by THI20 (YOL055C)
   enzyme: phosphomethylpyrimidine kinase [Escherichia coli], encoded by thiD (b2103); located in cytosol
   enzyme: hydroxymethylpyrimidine phosphate (HMP-P) kinase [Saccharomyces cerevisiae], encoded by THI21 (YPL258C)
   enzyme: 4-amino-2-methyl-5-hydroxymethylpyrimidine phosphate kinase [Arabidopsis thaliana], encoded by TH1 (At1g22940)
   enzyme: 4-amino-2-methyl-5-phosphomethylpyrimidine kinase [Bacillus subtilis], encoded by thiD (BSU11710)
10. 2-(2-carboxy-4-methylthiazol-5-yl)ethyl phosphate + 4-amino-2-methyl-5-(diphosphooxymethyl)pyrimidine + 2 H+ => thiamine phosphate + CO2 + diphosphate (EC 2.5.1.3; RXN-12610)
   enzyme: thiamine phosphate synthase, encoded by thiE
   enzyme: thiamine-phosphate diphosphorylase [Bacillus subtilis], encoded by thiE (BSU38290)
   follows step 7
11. thiamine phosphate + ATP => thiamine diphosphate + ADP (EC 2.7.4.16; THI-P-KIN-RXN)
   enzyme: thiamine-monophosphate kinase [Bacillus subtilis], encoded by thiL (BSU05900)
   enzyme: thiamine monophosphate kinase [Escherichia coli], encoded by thiL (b0417); cofactors: Mg2+; activated by Rb+ (allosteric), ammonium, K+; inhibited by ADP, AMP (noncompetitive), pyrithiamine phosphate (competitive), diphosphate, EDTA, N-ethylmaleimide, p-chloromercuribenzoate; located in cytosol

Genes (16): thiF, NFS1, iscS, thiO, dxs, CLA1, thiG, tenI, thiC, THIC, THI20, thiD, THI21, TH1, thiE, thiL
